MNXR200241: reaction in the MetaNetX namespace

Reaction: furaquinocin C + 2 a reduced ferredoxin [iron-sulfur] cluster + 2 H(+) + O2 = furaquinocin D + 2 an oxidized ferredoxin [iron-sulfur] cluster + H2O
Mass and charge balanced.
EC numbers: 1.14.15

The same reaction in each source database:
- MetaCyc RXN-23735: furaquinocin C + dioxygen + 2 a reduced ferredoxin [iron-sulfur] cluster + 2 H+ => furaquinocin D + 2 an oxidized ferredoxin [iron-sulfur] cluster + H2O
